Increase, Oxidative Stress leads to Increase, Cell death
Key event relationship 2716, AOP-Wiki
Upstream event: Increase, Oxidative Stress
Downstream event: Increase, Cell death

Taxa (evidence): human (low), mouse (moderate), rat (moderate)
Life stages: Adult (moderate), Juvenile (moderate)
Sex: Male (moderate), Female (moderate)

Part of:
- Deposition of energy leading to occurrence of bone loss (AOP 482)

Description:
Oxidative stress can cause cellular damage and activate signaling cascades that result in programmed cell death, including apoptosis and autophagy. Increased production of free radicals, such as reactive oxygen species (ROS) and reactive nitrogen species (RNS), collectively RONS, and a weakened antioxidant defence system can be detrimental. When free radicals overwhelm antioxidants, the resulting oxidative stress can cause damage to DNA, including base damage; strand breaks; and mutation, as well as damage to vital cellular components, such as lipid peroxidation within the cellular and mitochondrial membranes. Sufficient oxidative damage to the cell can result in programmed cell death (Pacheco and Stock, 2013; Tian et al., 2017). Overwhelming DNA damage from oxidative stress can result in cell damage and death.

Evidence collection:
The strategy for collating the evidence on radiation stressors to support the relationship is described in Kozbenko et al 2022. Briefly, a scoping review methodology was used to prioritize studies based on a population, exposure, outcome and endpoint statement.

Weight of evidence:
Overall weight of evidence: Moderate

Biological plausibility:
High concentrations of ROS induce cell death by activating apoptosis pathways and causing oxidative damage to lipids, proteins, and DNA, including base damage, strand breaks, and mutations. In addition, ROS cause damage to vital cellular components, including the mitochondria and cellular membrane, resulting in programmed cell death (Pacheco and Stock, 2013; Valko et al., 2007). When the hydroxyl radical interacts with DNA it can cause damage to both purine and pyrimidine bases, as well as the deoxyribose backbone. A common DNA lesion that has been extensively researched is the bonding of hydroxyl radicals to the guanine nucleotide base, known as the 8-hydroxyguanine (8-OH-G) bond (Glasauer & Chandel, 2013; Halliwell & Gutteridge, 1999; Valko et al., 2007; Valko et al., 2006). ROS can damage the cellular membrane by oxidizing the polyunsaturated fatty acids residues of the phospholipid bilayer, in a process known as lipid peroxidation. The final product of lipid peroxidation is malondialdehyde (MDA), a common marker of oxidative stress. Another aldehyde product of lipid peroxidation is 4-hydroxynonenal (4-HNE) (Siems, Grune, & Esterbauer, 1995; Valko et al., 2007). Proteins undergo oxidative damage through the interaction of ROS with its amino acid monomers. All amino acid side chains can be oxidized by RONS, with cysteine and methionine being particularly susceptible. A common measure of oxidative damage to proteins is the concentration of carbonyl groups (Stadtman, 2004; Valko et al., 2007).
Programmed cell death is regulated by the balance of positive signals involved in cell survival, such as growth factors, and negative signals that can harm to the cell, including increased RONS concentration and oxidative damage to DNA (Hengartner, 2000; Valko et al., 2007). The redox environment of cells is regulated in large part by the intracellular concentration of the antioxidant, glutathione (GSH). When GSH drops below a certain level, the cellular environment becomes too oxidizing, and apoptosis occurs. Apoptosis begins to occur after moderate oxidation, with overwhelming oxidation resulting in necrosis (Cai & Jones, 1998; Evens, 2004; Valko et al., 2007; Voehringer et al, 2000). Intracellular damage to the cell via oxidative stress causes Bcl-2 to activate the pro-apoptotic Bcl-2 associated protein x (Bax) (Jezek et al., 2019; Memme et al., 2021; Pistilli, Jackson, & Alway, 2006; Philchenkov et al., 2004; Valko et al., 2007). Alternatively, ROS accumulation in the mitochondria can cause the mitochondrial permeability transition pore (mPTP) to open, allowing for an influx of solutes to enter the mitochondria, creating a hypotonic environment, and subsequently inducing apoptosis (Bauer & Murphy, 2020; Memme et al., 2021).
Accumulation of ROS in the mitochondria can also lead to activation of the ion channel, transient receptor potential cation channel (TRPML1), which facilitates the release of Ca2+ from the lysosome into the cytosol, resulting in swelling of the endo-lysosomal structures and stimulation of transcription factor EB (TFEB)-mediated signaling cascade that culminates in increased autophagy (Erkhembaatar et al., 2017; Johnson et al., 2020; Todkar, Ilamathi, & Germain, 2017). Alternatively, an accumulation of NADPH oxidase (NOX)-generated ROS in endosomal compartments can lead to activation of autophagy. NOX2 enzymes, found in the endosome, induce oxidative damage to mitochondrial and nuclear DNA through reduction of NADPH, resulting in apoptosis. NOX-generated ROS can also increase signaling from endocytosed receptors that are responsible for inducing mitochondrial dysfunction induced-apoptosis (Davis Volk & Moreland, 2014; Harrison et al., 2018; Johnson et al., 2020; Karunakaran et al., 2019; Li et al., 2015; Ran et al., 2016; Tsubata, 2020).

Empirical evidence:
The empirical evidence for this KER provides moderate support for a linkage between increased oxidative stress and increased cell death. Most of the evidence supporting this relationship come from studies that examine the effects of low linear energy transfer (LET) radiation, such as X-rays and gamma rays. However, one study examined the effects of high LET carbon ions and another exposed its model to simulated microgravity conditions. These studies observed dose and time concordant responses (Huang et al., 2019; Huang et al., 2018; Kondo et al., 2010; Li et al., 2020; Li et al., 2018; Liu et al., 2019; Liu et al., 2018; Yoo, Han & Kim, 2016).
Incidence Concordance
Few studies demonstrate a greater oxidative stress than cell death following a stressor. Human bone marrow-derived mesenchymal stem cells (hBMMSCs) irradiated with 8 Gy demonstrated greater increases to ROS levels than to apoptosis (Li et al., 2020). Similarly, rats irradiated with 35 Gy showed greater increases to ROS levels than to osteocyte apoptosis (Li et al., 2018).
Dose Concordance
Current literature on the impact of oxidative stress on cell death provides moderate evidence for a dose concordant link between the two key events. Studies that examined the effects of ionizing radiation (IR) and microgravity conditions on bone cells have observed both stressors induce significant increases in ROS and oxidative stress markers, as well as decreases in antioxidants, followed by subsequent increases in markers of cell death.
Studies that apply IR to their experimental models provide the strongest support for dose concordance as they clearly demonstrate variances in oxidative stress and cell death following exposure to a range of doses. Oxidative stress was observed at the same or lower doses than cell death across all studies. Kondo et al. (2010) irradiated C57BL/6J mice with 1 or 2 Gy of 137Cs gamma rays and observed significant increases to ROS production and the oxidative stress markers, MDA and 4-HNE, at 1 Gy, while apoptosis only experienced a significant increase at 2 Gy. Bai et al. (2020) irradiated the bone marrow derived mesenchymal cells (bmMSCs) of Sprague-Dawley rats with 2, 5, and 10 Gy of 137Cs gamma rays and observed significant changes to levels of ROS, superoxide dismutase (SOD)1 and catalase (CAT)2, as well as cell viability at ≥2 Gy. The one study that applied high LET radiation, in this case 2 Gy of calcium ions, observed more significant increases to oxidative stress and cell death on average than studies that applied 2 Gy of a lower LET radiation type. Liu et al. (2019) observed ~2.2-, ~5.4-, and ~4.2-fold increases to ROS levels, early apoptosis, and late apoptosis/necrosis, respectively, after exposure to 2 Gy of carbon ions (LET=31.6 KeV/µm), while other studies that applied 2 Gy of lower LET radiation types, including X-rays and gamma rays, observed increases of ~1.2-fold to ~2.5-fold in ROS levels and increases of ~1.6-fold to 5.26-fold in apoptosis (Huang et al., 2019; Huang et al., 2018; Kondo et al., 2010; Liu et al., 2019). Furthermore, microgravity as a stressor also supports the relationship between oxidative stress and cell death. Yoo, Han & Kim (2016) did observe significant increases to both oxidative stress and cell death after exposing MC3T3-E1 murine pre-osteoblast cells to microgravity conditions.
Time Concordance
There is moderate evidence in the current literature to support a time concordant relationship between oxidative stress and cell death. All of the studies that measured oxidative stress and cell death endpoints at multiple time points observed significant changes to oxidative stress earlier or at the same time as changes to cell death (Huang et al., 2018; Kondo et al., 2010; Li et al., 2020; Li et al., 2018). Huang et al. (2018) irradiated murine RAW264.7 osteoclast precursor cells with 2 Gy of gamma rays and observed a significant increase in ROS levels at 2 hours post-irradiation, while increases to apoptosis were not reported until 24 hours. Kondo et al. (2010) irradiated C57BL/6J mice with 1 and 2 Gy of 137Cs gamma rays and observed significant increases to both ROS levels and apoptosis by day 3 post-irradiation. Li et al. (2020) irradiated hBMMSCs with 8 Gy of radiation and observed significant increases to both ROS levels and cell apoptosis by 24 hours post-exposure. Li et al. (2018) observed significant increases to ROS activity, as well as significant decreases to SOD activity, at 1 day post-irradiation, while significant increases to empty lacunae were not reported until 4 months post-irradiation. Lastly, Wang et al. (2016) irradiated murine MC3T3-E1 cells with 6 Gy of X-rays and observed significant increases to ROS production at 24 hours post exposure and extracellular hydrogen peroxide levels at 3 hours post exposure, while significant decreases to cell viability did not occur until day 4.
Essentiality
Several studies have investigated the essentiality of the relationship, where the blocking or attenuation of the upstream KE causes a change in frequency of the downstream KE. The increase in oxidative stress can be modulated by certain drugs and antioxidants. Treatment with α-2-macroglobulin (α2M) decreased SOD activity and reduced the rate of apoptosis and autophagy in human bone marrow mesenchymal stem cells hBMMSCs (Liu et al., 2018). This countermeasure also showed the same influence on SOD activity and a decrease in osteocyte apoptosis (Li et al., 2018). Sema3a was found to reduce ROS and promote the apoptosis of the Raw264.7 cells post-radiation (Huang et al., 2018). Treatment with Amifostine (AMI) reversed the radiation-induced effects on ROS levels and reduced the percentage of apoptotic cells and DNA damage (Huang et al., 2019; Zhang et al., 2020). Cerium oxide (CeO2) nanoparticles significantly reduced increases to ROS production and hydrogen peroxide, as well as causing cell viability to recover significantly by day 4 post-irradiation (Wang et al., 2016). Lastly, the antioxidant melatonin was shown to reverse the effect of microgravity on Bcl-2, Bax, Cu/Zn-SOD and manganese superoxide dismutase (Mn-SOD) to control levels (Yoo, Han & Kim, 2016).

Uncertainties and inconsistencies:
-
When MC3T3-E1 murine preosteoblast cells underwent microgravity conditions in a 3D clinostat, CAT expression increased by ~1.25-fold. This response was the opposite of the other antioxidants that were measured and is contrary to the decrease in antioxidant expression normally seen after microgravity exposure (Yoo, Han & Kim, 2016).
-
Kondo et al. (2010) did not observe any significant effects to MDA+4-HNE levels or apoptosis after subjecting their C57BL/6J mice to hindlimb unloading.

Known modulating factors:
Modulating Factor | Details | Effects on the KER | References
Drug | α2M | Treatment reversed the radiation-induced effects on SOD activity, reduced autophagy, reduced osteocyte cell death, and reduced the rate of apoptosis in hBMMSCs. | Liu et al., 2018; Li et al., 2018
Drug | Sema3a | Treatment with 50 ng/mL partially reduced ROS levels and promoted Raw264.7 cell apoptosis after irradiation. | Huang et al., 2018
Drug | AMI | Treatment with 30 mg/kg reversed the radiation-induced effects on ROS levels and reduced the percentage of apoptotic cells and DNA damage. | Huang et al., 2019
Nanoparticle | CeO2 | Cerium oxide acts can switch between a fully reduced and fully oxidized state, allowing it to mimic antioxidants to mediate oxidative stress. Treatment with 100nM significantly attenuated IR-induced increases to ROS production and extracellular hydrogen peroxide, as well as causing cell viability to significantly recover. | Wang et al., 2016
Drug | Melatonin (antioxidant) | Treatment with 200nM melatonin reversed the effect of microgravity on Bcl-2, Bax, Cu/Zn-SOD and Mn-SOD to control levels. | Yoo, Han & Kim, 2016

Quantitative understanding:
The following are a few examples of quantitative understanding of the relationship. All reported findings are statistically significant at various alpha levels as listed in the original sources

Response-response relationship:
Dose/Incidence Concordance
Reference | Experiment Description | Result
Liu et al., 2018 | In vitro. hBMMSCs were irradiated with 8 Gy of X-rays at a rate of 1.24 Gy/min. SOD activity and MnSOD protein expression levels were measured to assess oxidative stress. hBMMSCs were stained for Annexin V to determine cell death. | SOD activity decreased by ~0.5-fold compared to the non-irradiated control at 24 hours post-irradiation. MnSOD protein expression decreased by ~0.4-fold. This decrease in antioxidant defense resulted in a ~3-fold increase in the rate of apoptosis.
Huang et al., 2018 | In vitro. Murine RAW264.7 macrophage cells were irradiated with 2 Gy of gamma rays at a rate of 0.83 Gy/min. ROS levels were measured to assess oxidative stress. Levels of Annexin binding was measured to determine cell death. | ROS levels had a maximum increase of ~2.5-fold compared to the non-irradiated control at 2 hours post-irradiation. This increase in oxidative stress was accompanied by a 5.26-fold increase in apoptotic cells (from 1.86% to 9.78%) at 24 hours post-irradiation.
Liu et al., 2019 | In vivo. 8-10-week-old, female, SPF BALB/c mice underwent whole-body irradiation with 2 Gy of carbon ions (LET=31.6 KeV/µm in water) at a rate of 1 Gy/min. Femoral bone marrow mononuclear cells were then extracted and ROS levels were measured to assess oxidative stress, while Annexin binding was used to measure the number of apoptotic cells. | ROS levels increased by ~2.2-fold, compared to the non-irradiated control. This increase in oxidative stress was accompanied by a ~5.4-fold increase in early apoptosis and a ~4.2-fold increase in late apoptosis/necrosis.
Huang et al., 2019 | Ex-vivo. A single 2 Gy dose of 60Co gamma radiation was administered to bmMSCs of Sprague Dawley rats at a rate of 0.83 Gy/min. ROS production was measured to assess oxidative stress and apoptosis was determined by Annexin V staining. | ROS production increased by ~2-fold compared to the non-irradiated control. This increase in oxidative stress was accompanied by a ~4-fold increase in osteoblast apoptosis.
Kondo et al., 2010 | In vivo. Male C57BL/6J mice at 17 weeks of age were hindlimb unloaded or normally loaded, 4 days later they were exposed to 1 or 2 Gy of 137Cs gamma rays or sham-irradiated. Intracellular ROS and apoptotic cell numbers in the bone marrow cells of the right femora were assessed to determine oxidative stress and cell death, respectively. To assess oxidative damage MDA and 4-HNE were measured. | Following irradiation under normal loading, ROS production increased by ~1.3-fold at 1 Gy by day 3 post-irradiation and a ~1.2-fold at 2 Gy by day 3. The cumulative levels of MDA and 4-HNE increased by ~2-fold under exposure to both 1 and 2 Gy by day 10. This increase in oxidative stress was associated with a ~1.6-fold increase in bone marrow cell apoptosis at 2 Gy by day 3.
Wang et al., 2016 | In vitro. Murine MC3T3-E1 osteoblast-like cells were irradiated with 6 Gy of X-rays. Intracellular ROS production and extracellular hydrogen peroxide levels were measured to assess oxidative stress and cell viability was measured to assess cell death. | Intracellular ROS production and extracellular hydrogen peroxide levels increased by ~1.75-fold at 24 hours post-irradiation and ~1.5-fold at 3 hours post-irradiation, respectively, compared to the non- irradiated control. This increase in oxidative stress was accompanied by a significant ~0.3-fold decrease in cell viability at 4 days post-irradiation (no significant decrease at 1 day)..
Bai et al., 2020 | Ex vivo. bmMSCs were taken from 4-week- old, male Sprague-Dawley rats. After extraction, cells were then irradiated with 2, 5, and 10 Gy of 137Cs gamma rays. Intracellular ROS levels and relative mRNA expression of the antioxidants, SOD1, SOD2, and CAT2, were measured to assess the extent of oxidative stress induced by IR. Cell death was measured by a viability assay. | Cellular ROS levels increased significantly in a dose-dependent manner from 0-10 Gy. Compared to sham-irradiated controls, ROS levels increased by ~15%, ~55%, and ~105% after exposure to 2, 5, and 10 Gy, respectively. Antioxidant mRNA expression decreased in a dose-dependent manner from 0-10 Gy, with significant decreases seen at doses as low as 2 Gy for SOD1 and CAT2 and 5 Gy for SOD2. Compared to sham-irradiated controls, SOD1 expression decreased by ~9%, ~18%, and ~27% after exposure to 2, 5, and 10 Gy, respectively. SOD2 expression decreased by ~31% and ~41% after exposure to 5 and 10 Gy, respectively. CAT2 expression decreased by ~15%, ~33%, and ~58% after exposure to 2, 5, and 10 Gy, respectively. This increase in oxidative stress was associated with decreases in cell viability of ~33% and ~44% after 1 day post-exposure to 5 and 10 Gy, respectively, and ~3%, ~45%, and ~65% after 3 days post-exposure to 2, 5, and 10 Gy.
Li et al., 2020 | In vitro. hBMMSCs were exposed to 8 Gy of X-ray radiation at a rate of 2.75 Gy/min. To assess IR-induced oxidative stress, ROS levels were measured. hBMMSC apoptosis was then measured using terminal deoxynucleotidyl transferase dUTP nick end labeling (TUNEL) staining and an Annexin V-FITC/PI apoptosis detection kit to assess cell subsequent cell death. | At 24 hours post-irradiation, ROS levels increased by ~3.3-fold and ~1.5-fold when measured with fluorescent microscopy and flow cytometry, respectively. At 24 hours post-irradiation, cell apoptosis increased by ~1.8-fold. TUNEL-positive cells experienced a maximum increase of ~1.75-fold compared to the non-irradiated control at 7 days post-irradiation.
Li et al., 2018 | In vivo. The mandibles of Sprague-Dawley rats were exposed to a cumulative dose of 35 Gy of X-ray radiation fractionated into 7 Gy daily for 5 days. ROS activity was measured along with SOD activity to assess oxidative stress and empty lacunae were measured to assess cell death among osteocytes. | ROS activity increased significantly at days 1, 14, and 28, with a maximum increase of ~5-fold at day 28. SOD activity decreased significantly at days 1 and 14, with a maximum decrease of ~0.66-fold at day 1. The % of empty lacunae increased ~1.8-fold compared to the non-irradiated control at 4 months post irradiation.
Yoo, Han & Kim, 2016 | In vitro. MC3T3-E1 murine pre-osteoblast cells underwent microgravity conditions in a 3D clinostat. The expression of the antioxidants, Cu/Zn-SOD; Mn-SOD; and CAT, were measured to assess oxidative stress. The expression of the apoptosis/autophagy regulators, Bax and Bcl-2, were measured along with the autophagy marker, LC3 II, to assess IR-induced cell death | After 72 hours, expression of Cu/Zn-SOD and Mn-SOD decreased by ~0.25-fold and ~0.6-fold, respectively, while CAT expression increased by ~1.25-fold. LC3 II levels increased by ~2.25-fold compared to the normally loaded control. Bax levels increased by ~2.4-fold, while Bcl-2 levels decreased by ~0.6-fold.

Time scale:
Time Concordance
Reference | Experiment Description | Result
Huang et al., 2018 | In vitro. Murine RAW264.7 macrophage cells were irradiated with 2 Gy of gamma rays (60Co isotope) at a rate of 0.83 Gy/min. ROS levels were measured to assess oxidative stress. Levels of Annexin binding was measured to determine the effects of IR on cell death. | ROS levels increased by ~2.5-fold at 2 hours post-irradiation and ~2-fold at 8 hours. The increase in oxidative stress was followed by a ~5.26-fold increase in apoptotic cells (from 1.86% to 9.78%) at 24 hours post-irradiation.
Kondo et al., 2010 | In vivo. Male C57BL/6J mice at 17 weeks of age were hindlimb unloaded or normally loaded, 4 days later they were exposed to 1 or 2 Gy of 137Cs gamma rays or sham-irradiated. Intracellular ROS and apoptotic cell numbers in the bone marrow cells of the right femora were assess to determine oxidative stress and cell death, respectively. To assess oxidative damage, MDA and 4-HNE levels were measured. | Following irradiation under normal loading, ROS production increased by ~1.3-fold at 1 Gy by day 3 post-irradiation and a ~1.2-fold at 2 Gy by day 10. The cumulative levels of MDA and 4-HNE increased by ~2-fold under exposure to both 1 and 2 Gy by day 10. This increase in oxidative stress was associated with a ~1.6-fold increase in bone marrow cell apoptosis at 2 Gy by day 3.
Li et al., 2020 | In vitro. hBMMSCs were exposed to 8 Gy of radiation. To assess IR- induced oxidative stress, ROS levels were measured. hBMMSC apoptosis was then measured using TUNEL staining and Annexin V- FITC/PI staining to assess cell subsequent cell death. | ROS levels increased significantly at 24 hours post-irradiation. Cell apoptosis also increased significantly at 24 hours post-irradiation. IR- induced changes to the % of TUNEL-positive cells decreased over time, with increases of ~1.75-fold compared to the non-irradiated control at 7 days post-irradiation, ~1.35-fold at 14 days, and ~1.33-fold at 28 days.
Li et al., 2018 | In vivo. The mandibles of Sprague-Dawley rats were exposed to a cumulative dose of 35 Gy of radiation fractionated into 7 Gy daily for 5 days. Empty lacunae were measured to assess cell death among osteocytes and ROS activity was measured along with SOD activity to assess oxidative stress. | ROS activity increased by ~4.9-fold compared to the non-irradiated control at day 1 post-irradiation, ~3.7-fold at day 14, and ~5-fold at day 28. SOD activity experienced a maximum decrease of ~0.66-fold at day 1 and recovered over time with a ~0.78-fold decrease at day 14, and a non- significant increase at day 28. The % of empty lacunae increased significantly compared to the non-irradiated control at 4 months post irradiation
Wang et al., 2016 | In vitro. Murine MC3T3-E1 osteoblast-like cells were irradiated with 6 Gy of X-rays. Intracellular ROS production and extracellular hydrogen peroxide levels were measured to assess oxidative stress and cell viability was measured to assess cell death. | ROS production increased by ~1.75-fold at 24 hours post-irradiation and hydrogen peroxide levels increased by ~1.5-fold at 3 hours-post irradiation, while cell viability did not decrease significantly until 4 days post-exposure (~0.3-fold).

Feedback loops:
None identified

Taxonomic applicability:
The evidence for the taxonomic applicability to humans is low as majority of the evidence is from in vitro human-derived cells and in vitro animal-derived cells. The relationship is supported by mice and rat models using male and female animals. The relationship is plausible at any life stage. However, most studies have used adolescent and adult animal models.

References:
Bai, J. et al. (2020), “Irradiation-induced senescence of bone marrow mesenchymal stem cells aggravates osteogenic differentiation dysfunction via paracrine signaling”, American Journal of Physiology - Cell Physiology, Vol. 318/5, American Physiological Society, Rockville, https://doi.org/10.1152/ajpcell.00520.2019.
Bauer, T.M. and Murphy, E. (2020), “Role of Mitochondrial Calcium and the Permeability Transition Pore in Regulating Cell Death”, Circ. Res., Vol. 126/2, Lippincott Williams & Wilkins, doi:10.1161/CIRCRESAHA.119.316306.
Cai, J. Y., and Jones, D. P. (1998), “Communication – superoxide in apoptosis – mitochondrial generation triggered by Cytochrome c loss”, J. Biol. Chem., Vol. 273/19, doi: 10.1074/jbc.273.19.11401.
Erkhembaatar, M. et al. (2017), “Lysosomal Ca2+ Signaling Is Essential for Osteoclastogenesis and Bone Remodeling”, J. Bone Miner. Res., Vol. 32/2, doi: 10.1002/jbmr.2986.
Evens, A. M. (2004), “Motexafin gadolinium: A redox-active tumor selective agent for the treatment of cancer”, Curr. Opin. Oncol., Vol. 16/2, Lippincott Williams & Wilkins, doi: 10.1097/01.cco.0000142073.29850.98
Glasauer, A. and Chandel, N. S. (2013), “ROS”, CURBIO, Vol. 23/3, Elsevier, Amsterdam, https://doi.org/10.1016/j.cub.2012.12.011
Halliwell, B. and Gutteridge, J. M. C. (1999), Free radicals in biology and medicine (3rd ed.), Oxford University Press, Oxford.
Harrison, I.P. et al. (2018), “Nox2 Oxidase Expressed in Endosomes Promotes Cell Proliferation and Prostate Tumour Development”, Oncotarget, Vol. 9/83, Impact Journals LLC, doi: 10.18632/oncotarget.26237.
Hengartner, M. O. (2000), “The biochemistry of apoptosis”, Nature, Vol. 407/6805, Nature Publishing Group.
Huang, B. et al. (2018), "Sema3a inhibits the differentiation of raw264.7 cells to osteoclasts under 2gy radiation by reducing inflammation", PLoS ONE, Vol. 13/7, PLOS, San Francisco, https://doi.org/10.1371/journal.pone.0200000.
Huang, B. et al. (2019), "Amifostine suppresses the side effects of radiation on BMSCs by promoting cell proliferation and reducing ROS production", Stem Cells International, Vol. 2019, Hindawi, https://doi.org/10.1155/2019/8749090.
Johnson, I. R. D. et al. (2020), "Implications of Altered Endosome and Lysosome Biology in Space Environments", International Journal of Molecular Sciences, Vol. 21/21, MDPI, Basel, https://doi.org/10.3390/IJMS21218205.
Jezek, J. et al. (2019), “Mitochondrial translocation of cyclin C stimulates intrinsic apoptosis through Bax recruitment”, EMBO Rep., Vol. 20/9, Blackwell Publishing Ltd, https://doi.org/10.15252/embr.201847425.
Karunakaran, U. et al. (2019), “Cd36 Dependent Redoxosomes Promotes Ceramide-Mediated Pancreatic Beta-Cell Failure Via P66shc Activation”, Free Radic. Biol. Med., Vol. 134, Elsevier, Amsterdam, https://doi.org/10.1016/j.freeradbiomed.2019.02.004.
Kondo, H. et al. (2010), "Oxidative stress and gamma radiation-induced cancellous bone loss with musculoskeletal disuse", Journal of Applied Physiology, Vol. 108/1, American Physiological Society, https://doi.org/10.1152/japplphysiol.00294.2009.
Kook, S. H. et al. (2015), “Irradiation inhibits the maturation and mineralization of osteoblasts via the activation of Nrf2/HO-1 pathway”, Molecular and Cellular Biochemistry, Vol. 410/1-2, Springer, London, https://doi.org/10.1007/s11010-015-2559-z.
Kozbenko, T. et al. (2022), “Deploying elements of scoping review methods for adverse outcome pathway development: a space travel case example”, International Journal of Radiation Biology, Vol. 98/12. https://doi.org/10.1080/09553002.2022.2110306
Li, J. et al. (2020), “Effect of α2-macroglobulin in the early stage of jaw osteoradionecrosis”, International Journal of Oncology, Vol. 57/1, Spanditos Publications, https://doi.org/10.3892/IJO.2020.5051
Li, J. et al. (2018), “Protective role of α2-macroglobulin against jaw osteoradionecrosis in a preclinical rat model”, Journal of Oral Pathology and Medicine, 48/2, Wiley, https://doi.org/10.1111/jop.12809
Li, L. et al. (2015), “Ros and Autophagy: Interactions and Molecular Regulatory Mechanisms”, Cell Mol. Neurobiol., Vol. 35/5, Springer, New York, doi: 10.1007/s10571-015-0166-x.
Liu, F. et al. (2019), "Transcriptional Response of Murine Bone Marrow Cells to Total-Body Carbon-Ion Irradiation", Mutation Research - Genetic Toxicology and Environmental Mutagenesis, Vol. 839, Elsevier, Amsterdam, https://doi.org/10.1016/j.mrgentox.2019.01.014.
Liu, Y. et al. (2018), "Protective Effects of α‑2‑Macroglobulin on Human Bone Marrow Mesenchymal Stem Cells in Radiation Injury", Molecular Medicine Reports, Vol. 18/5, Spanditos Publications, https://doi.org/10.3892/mmr.2018.9449.
Memme, J. M. et al. (2021), "Mitochondrial Bioenergetics and Turnover during Chronic Muscle Disuse", International journal of molecular sciences, Vol. 22/10, MDPI, Basel, https://doi.org/10.3390/IJMS22105179.
Pacheco, R. and H. Stock. (2013), “Effects of Radiation on Bone”, Current Osteoporosis Reports, Vol.11, Springer Nature, https://doi.org/10.1007/s11914-013-0174-z
Philchenkov, A. et al. (2004), “Caspases and cancer: Mechanisms of inactivation and new treatment modalities”, Exp. Oncol., Vol. 26/2.
Pistilli, E.E., Jackson, J.R., and Alway, S.E. (2006) “Death receptor-associated pro-apoptotic signaling in aged skeletal muscle”, Apoptosis, Vol. 11/12, Springer, doi: 10.1007/s10495-006-0194-6.
Ran, F. et al. (2016), “Simulated Microgravity Potentiates Generation of Reactive Oxygen Species in Cells”, Biophy. Rep., Vol. 2/5-6, Springer, doi: 10.1007/s41048-016-0029-0.
Sasi, S. P. et al. (2015), "Particle Radiation-Induced Nontargeted Effects in Bone-Marrow-Derived Endothelial Progenitor Cells", Stem Cells International, Vol. 2015, Hindawi, London, https://doi.org/10.1155/2015/496512.
Siems, W. G., Grune, T., and Esterbauer, H. (1995), “4-Hydroxynonenal formation during ischemia and reperfusion of rat small-intestine”, Life Sci., Vol. 57/8, Elsevier, Amsterdam, doi: 10.1016/0024-3205(95)02006-5.
Stadtman, E. R. (2004), “Role of oxidant species in aging”, Curr. Med. Chem., Vol. 11/9, doi: 10.2174/0929867043365341.
Tian, Y. et al. (2017), "The impact of oxidative stress on the bone system in response to the space special environment", International Journal of Molecular Sciences, Vol. 18/10, MDPI, Basel, https://doi.org/10.3390/ijms18102132
Todkar, K., Ilamathi, H.S., and Germain, M. (2017), “Mitochondria and Lysosomes: Discovering Bonds”, Front. Cell Dev. Biol., Vol. 5, Frontiers Research Foundation, doi: 10.3389/fcell.2017.00106.
Tsubata, T. (2020), “Involvement of Reactive Oxygen Species (Ros) in Bcr Signaling as a Second Messenger”, Adv. Exp.Med. Biol., Vol. 1254, Springer, doi: 10.1007/978-981-15-3532-1_3.
Valko, M. et al. (2007), “Free radicals and antioxidants in normal physiological functions and human disease”, The International Journal of Biochemistry & Cell Biology, Vol. 39/1, https://doi.org/10.1016/J.BIOCEL.2006.07.001
Valko, M. et al. (2006), “Free radicals, metals and antioxidants in oxidative stress-induced cancer”, Chem. Biol. Interact., Vol.160/1, Elsevier, doi: 10.1016/j.cbi.2005.12.009.
Voehringer, D. W. et al. (2000), “Gene microarray identification of redox and mitochondrial elements that control resistance or sensitivity to apoptosis”, Proc. Natl. Acad. Sci. U.S.A., Vol. 97/6, National Academy of Sciences of the United States of America, doi: 10.1073/pnas.97.6.2680.
Volk, A.P.D and Moreland, J.G. (2014), “Ros-Containing Endosomal Compartments: Implications for Signaling”, Methods Enzymol., Vol. 535, https://doi.org/10.1016/B978-0-12-397925-4.00013-4.
Wang, C. et al. (2016), “Protective effects of cerium oxide nanoparticles on MC3T3-E1 osteoblastic cells exposed to X-ray irradiation”, Cellular Physiology and Biochemistry, Vol. 38/4, Karger International, Basel, https://doi.org/10.1159/000443092.
Willey, J. S. et al. (2011), "Ionizing Radiation and Bone Loss: Space Exploration and Clinical Therapy Applications", Clinical Reviews in Bone and Mineral Metabolism, Vol. 9, Nature, https://doi.org/10.1007/s12018-011-9092-8.
Yoo, Y. M., T. Y. Han and H. S. Kim. (2016), "Melatonin suppresses autophagy induced by clinostat in preosteoblast MC3T3-E1 cells", International Journal of Molecular Sciences, Vol. 17/4, MDPI, Basel, https://doi.org/10.3390/ijms17040526